Kinetic measurements of one enzymatic reaction
Escherichia coli: penicillin amidase (EC 3.5.1.11), pac (P06875). Source: The role of hydrophobic active-site residues in substrate specificity and acyl transfer activity of penicillin acylase (PMID 11985586).
  - forward direction; recombinant; pH 7, 30 °C; kcat/Km(D-Phenylglycine methyl ester) 4160 M^-1 s^-1, kcat 50 s^-1, Km(D-Phenylglycine methyl ester) 0.012 M
  - forward direction

Reaction: H2O + D-Phenylglycine methyl ester <-> Methanol + D-Phenylglycine (SABIO-RK)
MetaNetX Reaction: MNXR133701